Organism: Campylobacter fetus subsp. fetus (strain 82-40)

Sub-pathway: L-histidine from 5-phospho-alpha-D-ribose 1-diphosphate
Step 1 of 9: ATP phosphoribosyltransferase, gene hisG (CFF8240_1151), UniProt A0RQ26, EC 2.4.2.17
  1-(5-phospho-beta-D-ribosyl)-ATP + diphosphate = 5-phospho-alpha-D-ribose 1-diphosphate + ATP [RHEA:18473]
  Location: Cytoplasm
  Evidence for the pathway: by sequence model
Step 4 of 9: 1-(5-phosphoribosyl)-5-[(5-phosphoribosylamino)methylideneamino] imidazole-4-carboxamide isomerase, gene hisA (CFF8240_1351), UniProt A0RQL2, EC 5.3.1.16
  1-(5-phospho-beta-D-ribosyl)-5-[(5-phospho-beta-D-ribosylamino)methylideneamino]imidazole-4-carboxamide = 5-[(5-phospho-1-deoxy-D-ribulos-1-ylimino)methylamino]-1-(5-phospho-beta-D-ribosyl)imidazole-4-carboxamide [RHEA:15469]
  Location: Cytoplasm
  Evidence for the pathway: by sequence model
Step 5 of 9: Imidazole glycerol phosphate synthase subunit HisF, gene hisF (CFF8240_1814), UniProt A0RRT8, EC 4.3.2.10
  5-[(5-phospho-1-deoxy-D-ribulos-1-ylimino)methylamino]-1-(5-phospho-beta-D-ribosyl)imidazole-4-carboxamide + L-glutamine = D-erythro-1-(imidazol-4-yl)glycerol 3-phosphate + 5-amino-1-(5-phospho-beta-D-ribosyl)imidazole-4-carboxamide + L-glutamate + H(+) [RHEA:24793]
  Location: Cytoplasm
  Evidence for the pathway: by sequence model
Step 6 of 9: Imidazoleglycerol-phosphate dehydratase, gene hisB (CFF8240_1189), UniProt A0RQ64, EC 4.2.1.19
  D-erythro-1-(imidazol-4-yl)glycerol 3-phosphate = 3-(imidazol-4-yl)-2-oxopropyl phosphate + H2O [RHEA:11040]
  Location: Cytoplasm
  Evidence for the pathway: by sequence model
Step 7 of 9: Histidinol-phosphate aminotransferase, gene hisC (CFF8240_0268), UniProt A0RMN9, EC 2.6.1.9
  L-histidinol phosphate + 2-oxoglutarate = 3-(imidazol-4-yl)-2-oxopropyl phosphate + L-glutamate [RHEA:23744]
  Cofactors: pyridoxal 5'-phosphate
  Evidence for the pathway: by sequence model

Pathway: L-histidine biosynthesis (amino-acid biosynthesis) in Campylobacter fetus subsp. fetus (strain 82-40).
